Ligand: Ncan
Organism: Mus musculus
Protein name: Neurocan core protein

Receptors in cell-cell communication lists:
- Cdh2 (Cadherin-2): listed by Cain 2020, LIANA mouse consensus, Skelly 2018
- Sdc3 (Syndecan-3): listed by Cain 2020, LIANA mouse consensus, Skelly 2018
- Cntn2 (Contactin-2): listed by ConnectomeDB2025; inferred from the human pair; PMID 8663515
- L1cam (Neural cell adhesion molecule L1): listed by ConnectomeDB2025; inferred from the human pair; PMID 10934197
- Ncam1 (Neural cell adhesion molecule 1): listed by ConnectomeDB2025; PMID 29670169, 7513709
- Nrcam (Neuronal cell adhesion molecule): listed by ConnectomeDB2025; inferred from the human pair; PMID 7513709